Protoheme IX farnesyltransferase, mitochondrial (gene COX10, UniProt Q12887, HMDBP01631); also called Heme O synthase

Organism: Homo sapiens
EC: 2.5.1.141
Location: Mitochondrion membrane; Multi-pass membrane protein
General function: Involved in protoheme IX farnesyltransferase activity
Specific function: Converts protoheme IX and farnesyl diphosphate to heme O (By similarity).
Domains: UbiA (PF01040)

Reactions:
reaction R07411 (experimental data)

Pathways:
Acute Intermittent Porphyria (SMP00344); Congenital Erythropoietic Porphyria (CEP) or Gunther Disease (SMP00345); Hereditary Coproporphyria (HCP) (SMP00342); Oxidative phosphorylation (map00190); Porphyria Variegata (PV) (SMP00346); Porphyrin and chlorophyll metabolism (map00860); Porphyrin Metabolism (SMP00024)

Associated metabolites:
Heme; Water; Farnesyl pyrophosphate; Heme O; Pyrophosphate

Gene Ontology:
Biological process: respiratory chain complex IV assembly; mitochondrial fission; mitochondrial electron transport, cytochrome c to oxygen; heme O biosynthetic process; heme a biosynthetic process; cytochrome complex assembly; aerobic respiration
Cellular component: integral to membrane; mitochondrial membrane; mitochondrion
Component: mitochondrial membrane; integral to membrane; intrinsic to membrane; organelle membrane; membrane; membrane part; cell part
Function: protoheme ix farnesyltransferase activity; catalytic activity; transferase activity; transferase activity, transferring alkyl or aryl (other than methyl) groups; prenyltransferase activity; farnesyltranstransferase activity
Molecular function: farnesyltranstransferase activity; protoheme IX farnesyltransferase activity
Process: nitrogen compound metabolic process; metabolic process; heme biosynthetic process; porphyrin metabolic process; tetrapyrrole metabolic process; heme o biosynthetic process; porphyrin biosynthetic process

References:
PMID 14702039, PMID 15489334, PMID 16625196, PMID 8078902, PMID 9177788, PMID 10767350, PMID 12928484